Pathway figure: LINC00342 regulates the PI3K-AKT signaling pathway via the miR-149-5p/FGF11 axis and affects the progression of oral cancer
Paper: LINC00342 regulates the PI3K-AKT signaling pathway via the miR-149-5p/FGF11 axis and affects the progression of oral cancer. Yimiao Chen, et al. Discov Oncol. 2024 Dec;15(NA). PMC11528089, F6
Automatic matches of the figure's words to Homo sapiens gene names (unchecked): LINC00342, FGF11, PIK3CA, PIK3CB, PIK3CD, PIK3CG, PIK3R3, PIK3R4, PIK3R5, PIK3R6, PIK3R1, PIK3R2, AKT1, AKT2, AKT3

Caption: LINC00342 regulates the PI3K/AKT signaling pathway through the miR-149-5p/FGF11 axis to accelerate the process of OC
